One subsystem of OptFlux repository model iMA871, a genome-scale metabolic model of an organism that the file does not name: 21 reactions and 2 genes.

1. Acyl-CoA synthetase, EC 6.2.1.3
   ATP_C10H16N5O13P3 + Coenzyme A_C21H36N7O16P3S + Hexadecenoate_C16H29O2 → AMP_C10H14N5O7P + Hexadecenoyl-CoA_C37H64N7O17P3S + Pyrophosphate_H4O7P2  (cytoplasm)
   Genes: g188673

2. Acyl-CoA synthetase, EC 6.2.1.3
   ATP_C10H16N5O13P3 + Coenzyme A_C21H36N7O16P3S + Heptadecanoate_C17H34O2 → AMP_C10H14N5O7P + Heptadecanoyl-CoA_C38H68N7O17P3S + Pyrophosphate_H4O7P2  (cytoplasm)
   Genes: g188673

3. Acyl-CoA synthetase, EC 6.2.1.3
   ATP_C10H16N5O13P3 + Coenzyme A_C21H36N7O16P3S + Hexadecadienoate_C16H27O2 → AMP_C10H14N5O7P + Pyrophosphate_H4O7P2 + Hexadecadienoyl-CoA_C37H62N7O17P3S  (cytoplasm)
   Genes: g188673

4. Acyl-CoA synthetase, EC 6.2.1.3
   ATP_C10H16N5O13P3 + Coenzyme A_C21H36N7O16P3S + Octadecanoate → AMP_C10H14N5O7P + Octadecanoyl-CoA + Pyrophosphate_H4O7P2  (cytoplasm)
   Genes: g188673

5. Acyl-CoA synthetase, EC 6.2.1.3
   ATP_C10H16N5O13P3 + Coenzyme A_C21H36N7O16P3S + Heptadecenoate_C17H31O2 → AMP_C10H14N5O7P + Heptadecenoyl-CoA_C38H66N7O17P3S + Pyrophosphate_H4O7P2  (cytoplasm)
   Genes: g188673

6. Acyl-CoA synthetase, EC 6.2.1.3
   ATP_C10H16N5O13P3 + Coenzyme A_C21H36N7O16P3S + Octadecadienoate_C18H31O2 → AMP_C10H14N5O7P + Octadecadienoyl-CoA_C39H66N7O17P3S + Pyrophosphate_H4O7P2  (cytoplasm)
   Genes: g188673

7. Acyl-CoA synthetase, EC 6.2.1.3
   ATP_C10H16N5O13P3 + Coenzyme A_C21H36N7O16P3S + Octadecenoate_C18H33O2 → AMP_C10H14N5O7P + Octadecenoyl-CoA_C39H68N7O17P3S + Pyrophosphate_H4O7P2  (cytoplasm)
   Genes: g188673

8. Acyl-CoA synthetase, EC 6.2.1.3
   ATP_C10H16N5O13P3 + Coenzyme A_C21H36N7O16P3S + Nonadecanoate_C19H37O2 → AMP_C10H14N5O7P + Nonadecanoyl-CoA_C40H72N7O17P3S + Pyrophosphate_H4O7P2  (cytoplasm)
   Genes: g188673

9. Acyl-CoA synthetase, EC 6.2.1.3
   ATP_C10H16N5O13P3 + Coenzyme A_C21H36N7O16P3S + Octadecatrienoate_C18H29O2 → AMP_C10H14N5O7P + Pyrophosphate_H4O7P2 + Octadecatrienoyl-CoA_C39H64N7O17P3S  (cytoplasm)
   Genes: g188673

10. Acyl-CoA synthetase, EC 6.2.1.3
   Nonadecenoate_C19H35O2 + ATP_C10H16N5O13P3 + Coenzyme A_C21H36N7O16P3S → AMP_C10H14N5O7P + Nonadecenoyl-CoA_C40H70N7O17P3S + Pyrophosphate_H4O7P2  (cytoplasm)
   Genes: g188673

11. Acyl-CoA synthetase, EC 6.2.1.3
   Butanoate + ATP_C10H16N5O13P3 + Coenzyme A_C21H36N7O16P3S → AMP_C10H14N5O7P + Butanoyl-CoA + Pyrophosphate_H4O7P2  (cytoplasm)
   Genes: g187366

12. Acyl-CoA synthetase, EC 6.2.1.3
   Dodecanoate + ATP_C10H16N5O13P3 + Coenzyme A_C21H36N7O16P3S → AMP_C10H14N5O7P + Dodecanoyl-CoA + Pyrophosphate_H4O7P2  (cytoplasm)
   Genes: g187366 or g188673

13. Acyl-CoA synthetase, EC 6.2.1.3
   Decanoate_C10H20O2 + ATP_C10H16N5O13P3 + Coenzyme A_C21H36N7O16P3S → AMP_C10H14N5O7P + Decanoyl-CoA_C31H54N7O17P3S + Pyrophosphate_H4O7P2  (cytoplasm)
   Genes: g187366

14. Acyl-CoA synthetase, EC 6.2.1.3
   Octanoate_C8H16O2 + ATP_C10H16N5O13P3 + Coenzyme A_C21H36N7O16P3S → AMP_C10H14N5O7P + Octanoyl-CoA_C29H50N7O17P3S + Pyrophosphate_H4O7P2  (cytoplasm)
   Genes: g187366

15. Acyl-CoA synthetase, EC 6.2.1.3
   ATP_C10H16N5O13P3 + Coenzyme A_C21H36N7O16P3S + Hexanoate_C6H12O2 → AMP_C10H14N5O7P + Hexanoyl-CoA_C27H46N7O17P3S + Pyrophosphate_H4O7P2  (cytoplasm)
   Genes: g187366

16. Acyl-CoA synthetase, EC 6.2.1.3
   ATP_C10H16N5O13P3 + Hexadecanoate + Coenzyme A_C21H36N7O16P3S → AMP_C10H14N5O7P + Hexadecanoyl-CoA + Pyrophosphate_H4O7P2  (cytoplasm)
   Genes: g188673

17. Acyl-CoA synthetase, EC 6.2.1.3
   Pentadecanoate_C15H29O2 + ATP_C10H16N5O13P3 + Coenzyme A_C21H36N7O16P3S → Pentadecanoyl-CoA_C36H64N7O17P3S + AMP_C10H14N5O7P + Pyrophosphate_H4O7P2  (cytoplasm)
   Genes: g187366 or g188673

18. Acyl-CoA synthetase, EC 6.2.1.3
   ATP_C10H16N5O13P3 + Coenzyme A_C21H36N7O16P3S + Tetradecenoate_C14H25O2 → AMP_C10H14N5O7P + Tetradecenoyl-CoA + Pyrophosphate_H4O7P2  (cytoplasm)
   Genes: g187366 or g188673

19. Acyl-CoA synthetase, EC 6.2.1.3
   ATP_C10H16N5O13P3 + Coenzyme A_C21H36N7O16P3S + Tetradecanoate → AMP_C10H14N5O7P + Pyrophosphate_H4O7P2 + Tetradecanoyl-CoA  (cytoplasm)
   Genes: g187366 or g188673

20. Acyl-CoA synthetase, EC 6.2.1.3
   Eicosanoate + ATP_C10H16N5O13P3 + Coenzyme A_C21H36N7O16P3S → AMP_C10H14N5O7P + Eicosanoyl-CoA + Pyrophosphate_H4O7P2  (cytoplasm)
   Genes: g188673

21. Acyl-CoA synthetase, EC 6.2.1.3
   Nonadecadienoate_C19H33O2 + ATP_C10H16N5O13P3 + Coenzyme A_C21H36N7O16P3S → AMP_C10H14N5O7P + Nonadecadienoyl-CoA_C40H68N7O17P3S + Pyrophosphate_H4O7P2  (cytoplasm)
   Genes: g188673

Subsystem: Transfer of Acyls to COA for transport and biosynthesis